Organism: Homo sapiens
Category: Metabolic

## Compounds and other labels in the diagram
Amino acids; Protein

Pathway: Eggplant Drug Metabolism (SMP0128494)